Curated chemical-gene interactions, Comparative Toxicogenomics Database
Organism: Mus musculus

Interactions in context:
- the compound binds to and results in increased activity of AHR protein (PMID 18835618)
- the compound binds to and results in increased activity of NR1I2 protein (PMID 21115097)

Compound: acifluorfen-methyl (MeSH C064882)
